3-oxopropanoate + H(+) = acetaldehyde + CO2
Rhea reaction RHEA:45160

Left side:
- 3-oxopropanoate: CHEBI:33190; formula C3H3O3, charge -1; SMILES O=CCC(=O)[O-]
- H(+) [hydron]: CHEBI:15378; formula H, charge 1; SMILES [H+]
Right side:
- acetaldehyde: CHEBI:15343; formula C2H4O, charge 0; SMILES CC=O
- CO2 [carbon dioxide]: CHEBI:16526; formula CO2, charge 0; SMILES O=C=O
Reaction SMILES (left to right): [H]C(=O)CC(=O)[O-].[H+]>>[H]C(C)=O.O=C=O
Status: approved, chemically balanced.
Cross-references: MetaCyc RXN-16013; KEGG R06973
Comment: RHEA:45160 part of RHEA:45144

Enzymes curated in Swiss-Prot (1 proteins, 1 organisms):
- Ruegeria pomeroyi (strain ATCC 700808 / DSM 15171 / DSS-3) (Silicibacter pomeroyi): dmdD, Methylthioacryloyl-CoA hydratase (Q5LLW6; physiological direction left-to-right; experimental; PMID:23704947)

Literature: PMID:23704947
